FUBP1 (far upstream element (FUSE) binding protein 1)
Signalling relations curated in SPIKE. Organism: Homo sapiens.

Upstream: PUF60 inhibits (-) FUBP1 by physical interaction [Liu 2001, PMID 11239393] [Hsiao 2010, PMID 20420426]
Upstream: ATR regulates (effect not stated) FUBP1 by phosphorylation. QIN [Mu 2007, PMID 17478428]
Downstream: FUBP1 activates (+) MYC by transcription regulation [Kouzine 2004, PMID 15502847]
Interacts with: CRMP1 (IP) [PMID 16169070]; CHD3 (IP) [PMID 16169070]; CELF1 (IP) [PMID 16169070]; VIM (IP) [PMID 16169070]; SNCG (Y2H) [PMID 17145710, 17353931]; IMMT (IP) [PMID 16713569]; TLE1 (IP) [PMID 16169070]